SynGO synapse annotation of Slc24a2
Organism: Mus musculus
Type: Gene Ontology causal activity model
Rationale: Figure 13, 14: After a series of low-resolution confocal imaging, authors used immunogold EM to confirm NCKX2 (SLC24A2) localization to the pre- and post-synapse. Localization to synaptic terminals was more prominent than localization to dendritic spines, authors note "Only a minority of gold particles were located on spines". Knockout mice were used as controls.. Experimental description: Results: "Our study describes for the first time the detailed subcellular location of NCKX2 in the mouse brain, and suggests a non-synaptic impact on neuronal plasticity by modulating dendritic excitability." antibody: "affinity purified polyclonal NCKX2 antibody "N2F" (diluted 1:400). This antibody was raised in rabbits immunized with a glutathione S-transferase fusion protein encoding amino acids 384-463 of rat NCKX2, and affinity purified using a parallel maltose-binding protein-fusion (Li et al., 2006)."
Gene products: Slc24a2

Annotated activities:
1. activity of Slc24a2 [electron microscopy, immunodetection assay: PMID 26410028]
   occurs in: postsynapse (part of hippocampal formation) [PMID 26410028]